TOR1B (torsin family 1, member B (torsin B))
Signalling relations curated in SPIKE. Organism: Homo sapiens.

- Interacts with: H2AX (IP) [PMID 20000738]